CARF (calcium responsive transcription factor)
Homo sapiens, CollecTRI2

Regulator class: DNA-binding transcription factor
Content: signed links from curated resources and from text mining of abstracts (ExTRI2); counts in brackets are statements of an increase or a decrease

Activated targets (6):
- GPX3 (glutathione peroxidase 3): ExTRI2; PMID 37048142
- AR (androgen receptor): ExTRI2 (2 up, 0 down); PMID 10553460
- BDNF (brain derived neurotrophic factor): ExTRI2, GOA (7 up, 3 down); PMID 11832226, 23848551, 20519520, 26826701, 20523734, 11832218, 21565403, 20599917 and 1 more
- MAPK8 (mitogen-activated protein kinase 8): ExTRI2; PMID 31802911
- PMEPA1 (prostate transmembrane protein, androgen induced 1): ExTRI2; PMID 9627975
- CDH2 (cadherin 2): ExTRI2; PMID 9627975

Repressed targets (18):
- GRIN1 (glutamate ionotropic receptor NMDA type subunit 1): ExTRI2 (1 up, 1 down); PMID 26826701
- CDH1 (cadherin 1): ExTRI2; PMID 9627975
- ACSL6 (acyl-CoA synthetase long chain family member 6): ExTRI2; PMID 7207842
- DGAT2 (diacylglycerol O-acyltransferase 2): ExTRI2 (0 up, 2 down); PMID 7207842
- CCNA2 (cyclin A2): ExTRI2; PMID 32286347
- CDK4 (cyclin dependent kinase 4): ExTRI2; PMID 32286347
- HSPA5 (heat shock protein family A (Hsp70) member 5): ExTRI2; PMID 9624764
- CACNG2 (calcium voltage-gated channel auxiliary subunit gamma 2): ExTRI2; PMID 30478755
- GRIN3A (glutamate ionotropic receptor NMDA type subunit 3A): ExTRI2; PMID 26826701
- DDIT3 (DNA damage inducible transcript 3): ExTRI2; PMID 9624764
- ACSL4 (acyl-CoA synthetase long chain family member 4): ExTRI2; PMID 7207842
- NEDD4 (NEDD4 E3 ubiquitin protein ligase): ExTRI2; PMID 10553460
- TP53 (tumor protein p53): ExTRI2 (2 up, 1 down); PMID 12154087, 18555516
- CCND1 (cyclin D1): ExTRI2; PMID 32286347
- SGK1 (serum/glucocorticoid regulated kinase 1): ExTRI2; PMID 9627975
- CDK2 (cyclin dependent kinase 2): ExTRI2; PMID 32286347
- EIF2AK3 (eukaryotic translation initiation factor 2 alpha kinase 3): ExTRI2; PMID 9624764
- MDM2 (MDM2 proto-oncogene): ExTRI2; PMID 18555516

Targets with no sign in the literature, given a negative sign by the database's default rules (1):
- SLC26A5 (solute carrier family 26 member 5): ExTRI2; PMID 21614551
